Reactions recorded in BMDB (Bos taurus)

PGP(16:0/22:5(4Z,7Z,10Z,13Z,16Z)) + Water => PG(16:0/22:5(4Z,7Z,10Z,13Z,16Z)) + Hydrogen phosphate; enzyme: protein tyrosine phosphatase mitochondrial 1
PGP(16:0/22:5(7Z,10Z,13Z,16Z,19Z)) + Water => PG(16:0/22:5(7Z,10Z,13Z,16Z,19Z)) + Hydrogen phosphate; enzyme: protein tyrosine phosphatase mitochondrial 1
PGP(16:0/22:6(4Z,7Z,10Z,13Z,16Z,19Z)) + Water => PG(16:0/22:6(4Z,7Z,10Z,13Z,16Z,19Z)) + Hydrogen phosphate; enzyme: protein tyrosine phosphatase mitochondrial 1
PGP(16:1(9Z)/16:0) + Water => PG(16:1(9Z)/16:0) + Hydrogen phosphate; enzyme: protein tyrosine phosphatase mitochondrial 1
PGP(16:1(9Z)/16:1(9Z)) + Water => PG(16:1(9Z)/16:1(9Z)) + Hydrogen phosphate; enzyme: protein tyrosine phosphatase mitochondrial 1
PGP(16:1(9Z)/18:0) + Water => PG(16:1(9Z)/18:0) + Hydrogen phosphate; enzyme: protein tyrosine phosphatase mitochondrial 1
PGP(16:1(9Z)/18:1(11Z)) + Water => PG(16:1(9Z)/18:1(11Z)) + Hydrogen phosphate; enzyme: protein tyrosine phosphatase mitochondrial 1
PGP(16:1(9Z)/18:1(9Z)) + Water => PG(16:1(9Z)/18:1(9Z)) + Hydrogen phosphate; enzyme: protein tyrosine phosphatase mitochondrial 1
PGP(16:1(9Z)/18:2(9Z,12Z)) + Water => PG(16:1(9Z)/18:2(9Z,12Z)) + Hydrogen phosphate; enzyme: protein tyrosine phosphatase mitochondrial 1
PGP(16:1(9Z)/20:4(5Z,8Z,11Z,14Z)) + Water => PG(16:1(9Z)/20:4(5Z,8Z,11Z,14Z)) + Hydrogen phosphate; enzyme: protein tyrosine phosphatase mitochondrial 1
PGP(16:1(9Z)/22:5(4Z,7Z,10Z,13Z,16Z)) + Water => PG(16:1(9Z)/22:5(4Z,7Z,10Z,13Z,16Z)) + Hydrogen phosphate; enzyme: protein tyrosine phosphatase mitochondrial 1
PGP(16:1(9Z)/22:5(7Z,10Z,13Z,16Z,19Z)) + Water => PG(16:1(9Z)/22:5(7Z,10Z,13Z,16Z,19Z)) + Hydrogen phosphate; enzyme: protein tyrosine phosphatase mitochondrial 1
PGP(16:1(9Z)/22:6(4Z,7Z,10Z,13Z,16Z,19Z)) + Water => PG(16:1(9Z)/22:6(4Z,7Z,10Z,13Z,16Z,19Z)) + Hydrogen phosphate; enzyme: protein tyrosine phosphatase mitochondrial 1
PGP(18:0/16:0) + Water => PG(18:0/16:0) + Hydrogen phosphate; enzyme: protein tyrosine phosphatase mitochondrial 1
PGP(18:0/16:1(9Z)) + Water => PG(18:0/16:1(9Z)) + Hydrogen phosphate; enzyme: protein tyrosine phosphatase mitochondrial 1
PGP(18:0/18:0) + Water => PG(18:0/18:0) + Hydrogen phosphate; enzyme: protein tyrosine phosphatase mitochondrial 1
PGP(18:0/18:1(11Z)) + Water => PG(18:0/18:1(11Z)) + Hydrogen phosphate; enzyme: protein tyrosine phosphatase mitochondrial 1
PGP(18:0/18:1(9Z)) + Water => PG(18:0/18:1(9Z)) + Hydrogen phosphate; enzyme: protein tyrosine phosphatase mitochondrial 1
PGP(18:0/18:2(9Z,12Z)) + Water => PG(18:0/18:2(9Z,12Z)) + Hydrogen phosphate; enzyme: protein tyrosine phosphatase mitochondrial 1
PGP(18:0/20:4(5Z,8Z,11Z,14Z)) + Water => PG(18:0/20:4(5Z,8Z,11Z,14Z)) + Hydrogen phosphate; enzyme: protein tyrosine phosphatase mitochondrial 1
PGP(18:0/22:5(4Z,7Z,10Z,13Z,16Z)) + Water => PG(18:0/22:5(4Z,7Z,10Z,13Z,16Z)) + Hydrogen phosphate; enzyme: protein tyrosine phosphatase mitochondrial 1
PGP(18:0/22:5(7Z,10Z,13Z,16Z,19Z)) + Water => PG(18:0/22:5(7Z,10Z,13Z,16Z,19Z)) + Hydrogen phosphate; enzyme: protein tyrosine phosphatase mitochondrial 1
PGP(18:0/22:6(4Z,7Z,10Z,13Z,16Z,19Z)) + Water => PG(18:0/22:6(4Z,7Z,10Z,13Z,16Z,19Z)) + Hydrogen phosphate; enzyme: protein tyrosine phosphatase mitochondrial 1
PGP(18:1(11Z)/16:0) + Water => PG(18:1(11Z)/16:0) + Hydrogen phosphate; enzyme: protein tyrosine phosphatase mitochondrial 1
PGP(18:1(11Z)/16:1(9Z)) + Water => PG(18:1(11Z)/16:1(9Z)) + Hydrogen phosphate; enzyme: protein tyrosine phosphatase mitochondrial 1
PGP(18:1(11Z)/18:0) + Water => PG(18:1(11Z)/18:0) + Hydrogen phosphate; enzyme: protein tyrosine phosphatase mitochondrial 1
PGP(18:1(11Z)/18:1(11Z)) + Water => PG(18:1(11Z)/18:1(11Z)) + Hydrogen phosphate; enzyme: protein tyrosine phosphatase mitochondrial 1
PGP(18:1(11Z)/18:1(9Z)) + Water => PG(18:1(11Z)/18:1(9Z)) + Hydrogen phosphate; enzyme: protein tyrosine phosphatase mitochondrial 1
PGP(18:1(11Z)/18:2(9Z,12Z)) + Water => PG(18:1(11Z)/18:2(9Z,12Z)) + Hydrogen phosphate; enzyme: protein tyrosine phosphatase mitochondrial 1
PGP(18:1(11Z)/20:4(5Z,8Z,11Z,14Z)) + Water => PG(18:1(11Z)/20:4(5Z,8Z,11Z,14Z)) + Hydrogen phosphate; enzyme: protein tyrosine phosphatase mitochondrial 1
PGP(18:1(11Z)/22:5(4Z,7Z,10Z,13Z,16Z)) + Water => PG(18:1(11Z)/22:5(4Z,7Z,10Z,13Z,16Z)) + Hydrogen phosphate; enzyme: protein tyrosine phosphatase mitochondrial 1
PGP(18:1(11Z)/22:5(7Z,10Z,13Z,16Z,19Z)) + Water => PG(18:1(11Z)/22:5(7Z,10Z,13Z,16Z,19Z)) + Hydrogen phosphate; enzyme: protein tyrosine phosphatase mitochondrial 1
PGP(18:1(11Z)/22:6(4Z,7Z,10Z,13Z,16Z,19Z)) + Water => PG(18:1(11Z)/22:6(4Z,7Z,10Z,13Z,16Z,19Z)) + Hydrogen phosphate; enzyme: protein tyrosine phosphatase mitochondrial 1
PGP(18:1(9Z)/16:0) + Water => PG(18:1(9Z)/16:0) + Hydrogen phosphate; enzyme: protein tyrosine phosphatase mitochondrial 1
PGP(18:1(9Z)/16:1(9Z)) + Water => PG(18:1(9Z)/16:1(9Z)) + Hydrogen phosphate; enzyme: protein tyrosine phosphatase mitochondrial 1
PGP(18:1(9Z)/18:0) + Water => PG(18:1(9Z)/18:0) + Hydrogen phosphate; enzyme: protein tyrosine phosphatase mitochondrial 1
PGP(18:1(9Z)/18:1(11Z)) + Water => PG(18:1(9Z)/18:1(11Z)) + Hydrogen phosphate; enzyme: protein tyrosine phosphatase mitochondrial 1
PGP(18:1(9Z)/18:1(9Z)) + Water => PG(18:1(9Z)/18:1(9Z)) + Hydrogen phosphate; enzyme: protein tyrosine phosphatase mitochondrial 1
PGP(18:1(9Z)/18:2(9Z,12Z)) + Water => PG(18:1(9Z)/18:2(9Z,12Z)) + Hydrogen phosphate; enzyme: protein tyrosine phosphatase mitochondrial 1
PGP(18:1(9Z)/20:4(5Z,8Z,11Z,14Z)) + Water => PG(18:1(9Z)/20:4(5Z,8Z,11Z,14Z)) + Hydrogen phosphate; enzyme: protein tyrosine phosphatase mitochondrial 1
PGP(18:1(9Z)/22:5(4Z,7Z,10Z,13Z,16Z)) + Water => PG(18:1(9Z)/22:5(4Z,7Z,10Z,13Z,16Z)) + Hydrogen phosphate; enzyme: protein tyrosine phosphatase mitochondrial 1
PGP(18:1(9Z)/22:5(7Z,10Z,13Z,16Z,19Z)) + Water => PG(18:1(9Z)/22:5(7Z,10Z,13Z,16Z,19Z)) + Hydrogen phosphate; enzyme: protein tyrosine phosphatase mitochondrial 1
PGP(18:1(9Z)/22:6(4Z,7Z,10Z,13Z,16Z,19Z)) + Water => PG(18:1(9Z)/22:6(4Z,7Z,10Z,13Z,16Z,19Z)) + Hydrogen phosphate; enzyme: protein tyrosine phosphatase mitochondrial 1
PGP(18:2(9Z,12Z)/16:0) + Water => PG(18:2(9Z,12Z)/16:0) + Hydrogen phosphate; enzyme: protein tyrosine phosphatase mitochondrial 1
PGP(18:2(9Z,12Z)/16:1(9Z)) + Water => PG(18:2(9Z,12Z)/16:1(9Z)) + Hydrogen phosphate; enzyme: protein tyrosine phosphatase mitochondrial 1
PGP(18:2(9Z,12Z)/18:0) + Water => PG(18:2(9Z,12Z)/18:0) + Hydrogen phosphate; enzyme: protein tyrosine phosphatase mitochondrial 1
PGP(18:2(9Z,12Z)/18:1(11Z)) + Water => PG(18:2(9Z,12Z)/18:1(11Z)) + Hydrogen phosphate; enzyme: protein tyrosine phosphatase mitochondrial 1
PGP(18:2(9Z,12Z)/18:1(9Z)) + Water => PG(18:2(9Z,12Z)/18:1(9Z)) + Hydrogen phosphate; enzyme: protein tyrosine phosphatase mitochondrial 1
PGP(18:2(9Z,12Z)/18:2(9Z,12Z)) + Water => PG(18:2(9Z,12Z)/18:2(9Z,12Z)) + Hydrogen phosphate; enzyme: protein tyrosine phosphatase mitochondrial 1
PGP(18:2(9Z,12Z)/20:4(5Z,8Z,11Z,14Z)) + Water => PG(18:2(9Z,12Z)/20:4(5Z,8Z,11Z,14Z)) + Hydrogen phosphate; enzyme: protein tyrosine phosphatase mitochondrial 1
PGP(18:2(9Z,12Z)/22:5(4Z,7Z,10Z,13Z,16Z)) + Water => PG(18:2(9Z,12Z)/22:5(4Z,7Z,10Z,13Z,16Z)) + Hydrogen phosphate; enzyme: protein tyrosine phosphatase mitochondrial 1
PGP(18:2(9Z,12Z)/22:5(7Z,10Z,13Z,16Z,19Z)) + Water => PG(18:2(9Z,12Z)/22:5(7Z,10Z,13Z,16Z,19Z)) + Hydrogen phosphate; enzyme: protein tyrosine phosphatase mitochondrial 1
PGP(18:2(9Z,12Z)/22:6(4Z,7Z,10Z,13Z,16Z,19Z)) + Water => PG(18:2(9Z,12Z)/22:6(4Z,7Z,10Z,13Z,16Z,19Z)) + Hydrogen phosphate; enzyme: protein tyrosine phosphatase mitochondrial 1
PGP(16:0/16:0) => PG(16:0/16:0); enzyme: protein tyrosine phosphatase mitochondrial 1
a CDP-diacylglycerol + an L-1-phosphatidyl-glycerol => a Cardiolipin + Cytidine monophosphate; enzyme: crls1 protein
Choline + Adenosine triphosphate => Phosphorylcholine + ADP; enzyme: choline kinase alpha
Choline => Phosphorylcholine; enzyme: choline kinase alpha
an L-1-Phosphatidylserine => Carbon dioxide + an L-1-Phosphatidylethanolamine; enzyme: phosphatidylserine decarboxylase proenzyme, mitochondrial
PS(14:0/14:0) => PE(14:0/14:0) + Carbon dioxide; enzyme: phosphatidylserine decarboxylase proenzyme, mitochondrial
PS(14:0/14:1(9Z)) => PE(14:0/14:1(9Z)) + Carbon dioxide; enzyme: phosphatidylserine decarboxylase proenzyme, mitochondrial